Caption: Maps of coronal brain sections A (-0.00 mm), B (-0.26 mm), and C (-14.36 mm) depict key elements in the ascending pathway that links hindbrain metabolo-sensory and preoptic neuroendocrine motor neurons, the sole conduit of neural outflow to pituitary gonadotropes. The sagittal rat brain image in the lower left corner illustrates rostrocaudal levels of sections A-C (vertical red lines) and caudal fourth ventricular cannula implantation site (black arrow) used for localized induction of neuroglucopenia by glucose antimetabolite administration. A2 neurons are estrogen- (they express classical estrogen receptors, e.g. -α and −β, and are a source of steroid feedback-driven norepinephrine signaling to the reproductive neuroendocrine axis) as well as glucoprivic-sensitive. Among hindbrain catecholamine cell groups, dorsal vagal complex A2 cells (green circle; section C) are singularly sensitive to hindbrain neuroglucopenia in steroid-primed OVX female rats, resulting in diminished AVPV alpha1 adrenergic receptor activation (section B) and pituitary LH output volume (right of section C). Current research supports the notion of A2 neurons are a common substrate for opposing steroid activational and glucoprivic effects on LH. The current studies did not assess hypothalamic GnRH release during hindbrain glucoprivation, but evidence for 5TG-induced truncation of the LH surge provides plausible indirect evidence for inhibition of this hypophysiotropic signal to pituitary gonadotropes. Comprehensive understanding of the metabolic regulatory circuitry revealed here will require insight on connectivity between glucoprivic-sensitive AVPV substrates and rostral preoptic GnRH neurons (blue circle; section C).
Paper: Role of Dorsal Vagal Complex A2 Noradrenergic Neurons in Hindbrain Glucoprivic Inhibition of the Luteinizing Hormone Surge in the Steroid-Primed Ovariectomized Female Rat: Effects of 5-Thioglucose on A2 Functional Biomarker and AMPK Activity. Baher A. Ibrahim, et al. Neuroscience. ;269:199-214. PMC4218744, F12
Pathway figure: Role of Dorsal Vagal Complex A2 Noradrenergic Neurons in Hindbrain Glucoprivic Inhibition of the Luteinizing Hormone Surge in the Steroid-Primed Ovariectomized Female Rat: Effects of 5-Thioglucose on A2 Functional Biomarker and AMPK Activity
